Chorismate biosynthesis in Lactococcus lactis subsp. lactis (strain IL1403) (Streptococcus lactis)

Class: Metabolic intermediate biosynthesis

Sub-pathway: chorismate from D-erythrose 4-phosphate and phosphoenolpyruvate
Step 2 of 7: 3-dehydroquinate synthase, gene aroB (LL1756), UniProt Q9CES8, EC 4.2.3.4
  7-phospho-2-dehydro-3-deoxy-D-arabino-heptonate = 3-dehydroquinate + phosphate [RHEA:21968]
  Cofactors: NAD(+), Co(2+), Zn(2+)
  Location: Cytoplasm
  Evidence for the pathway: by sequence model
Step 3 of 7: 3-dehydroquinate dehydratase, gene aroD (LL1642), UniProt Q9CF39, EC 4.2.1.10
  3-dehydroquinate = 3-dehydroshikimate + H2O [RHEA:21096]
  Function: Involved in the third step of the chorismate pathway, which leads to the biosynthesis of aromatic amino acids. Catalyzes the cis-dehydration of 3-dehydroquinate (DHQ) and introduces the first double bond of the aromatic ring to yield 3-dehydroshikimate.
  Evidence for the pathway: by sequence model
Step 4 of 7: Shikimate dehydrogenase (NADP(+)), gene aroE (LL1757), UniProt Q9CES7, EC 1.1.1.25
  shikimate + NADP(+) = 3-dehydroshikimate + NADPH + H(+) [RHEA:17737]
  Function: Involved in the biosynthesis of the chorismate, which leads to the biosynthesis of aromatic amino acids. Catalyzes the reversible NADPH linked reduction of 3-dehydroshikimate (DHSA) to yield shikimate (SA).
  Evidence for the pathway: by sequence model
Step 5 of 7: Shikimate kinase, gene aroK (LL1743), UniProt Q9CEU1, EC 2.7.1.71
  shikimate + ATP = 3-phosphoshikimate + ADP + H(+) [RHEA:13121]
  Cofactors: Mg(2+)
  Location: Cytoplasm
  Evidence for the pathway: by sequence model
Step 6 of 7: 3-phosphoshikimate 1-carboxyvinyltransferase, gene aroA (LL1744), UniProt Q9CEU0, EC 2.5.1.19
  3-phosphoshikimate + phosphoenolpyruvate => 5-O-(1-carboxyvinyl)-3-phosphoshikimate + phosphate [RHEA:21256]
  Location: Cytoplasm
  Evidence for the pathway: by sequence model
Step 7 of 7: Chorismate synthase, gene aroC (LL1752), UniProt Q9CET2, EC 4.2.3.5
  5-O-(1-carboxyvinyl)-3-phosphoshikimate = chorismate + phosphate [RHEA:21020]
  Cofactors: FMNH2
  Evidence for the pathway: by sequence model
